OR2J3
Organism: Homo sapiens
Identifier: O76001
Protein name: Olfactory receptor 2J3

Regulation collected from pathway and interaction resources:
- E2F4 (Transcription factor E2F4) regulates transcription of OR2J3 [HTRIdb; PMID 17531812]

Intercellular roles and location: cell surface, plasma membrane, receptor, transmembrane